metazachlor
Mus musculus, Comparative Toxicogenomics Database, MeSH C521990

Effects on cell and tissue processes:
- metazachlor results in increased positive regulation of organ growth, in Liver (PMID 31465819)
